Pathway figure: Cellular and Molecular Mechanisms Underlying Planar Cell Polarity Pathway Contributions to Cancer Malignancy
Paper: Cellular and Molecular Mechanisms Underlying Planar Cell Polarity Pathway Contributions to Cancer Malignancy. Kacey VanderVorst, et al. Semin Cell Dev Biol. 2018 Sep;81:78-87. PMC5934344, Figure 1
Text mining of the figure suggests these Homo sapiens genes: GSK3B, APC, DAAM1, CTNNB1, RHOA, ROCK1

Caption: A. Canonical Wnt signaling results in inhibition of the “destruction complex” and β-catenin-dependent transcription (left panel). In contrast, Wnt/PCP signaling results in mutual antagonism between Fzd/Dvl and Vangl/Pk complexes, leading to cytoskeletal rearrangements (right panel). B. The asymmetric distribution of core PCP complexes in the developing Drosophila wing results in consistent distal localization of the wing hair throughout the tissue. C. Wnt/PCP pathway activation within individual breast cancer cells results in asymmetric localization of core PCP components in a manner analogous to PCP in polarized epithelial cells. These complexes respectively promote and restrain actin cytoskeletal dynamics, resulting in directed migration.
